Relations of Homo sapiens POP4 in Comparative Toxicogenomics Database, through Pathway Commons

POP4 is affected by Copper [PMID 24690739]; Lactic Acid [PMID 30851411]; T-2 toxin [PMID 34581912]; bisphenol A [PMID 29275510, 33221593]; cisplatin [PMID 27392435]; disodium selenite [PMID 18175754]; disulfiram [PMID 24690739]; ribonucleotide; sodium arsenite [PMID 28595984, 34032870].